One subsystem of Haecon_GEMv05, a genome-scale metabolic model of Haemonchus contortus: 76 reactions and 9 genes.

reaction | equation | compartment | EC | gene rule | PMID
MAR07373 | H2O + keratan sulfate I → 6-deoxy-L-galactose + keratan sulfate I, degradation product 1 | extracellular | 3.2.1.51 | V3C99_017557 | -
MAR07375 | H2O + keratan sulfate I → 6-deoxy-L-galactose + keratan sulfate I, degradation product 1 | lysosome | 3.2.1.51 | V3C99_017557 | -
MAR07376 | H2O + keratan sulfate I, degradation product 1 → [protein]-L-asparagine + keratan sulfate I, degradation product 2 | lysosome | 3.5.1.26 | V3C99_005617 | -
MAR07377 | H2O + keratan sulfate I, degradation product 2 → keratan sulfate I, degradation product 3 + N-acetylglucosamine | lysosome | 3.2.1.96 | V3C99_002728 | -
MAR07378 | H2O + keratan sulfate I, degradation product 3 → keratan sulfate I, degradation product 4 + N-acetylneuraminate | lysosome | 3.1.6.4, 3.2.1.18, 3.2.1.23, 3.4.16.5 | V3C99_008085 | -
MAR07379 | H2O + keratan sulfate I, degradation product 4 → H+ + keratan sulfate I, degradation product 5 + sulfate | lysosome | 3.1.6.4, 3.2.1.18, 3.2.1.23, 3.4.16.5 | V3C99_008085 | -
MAR07380 | 2 H2O + keratan sulfate I, degradation product 5 → 2 galactose + keratan sulfate I, degradation product 6 | lysosome | 3.1.6.4, 3.2.1.18, 3.2.1.23, 3.4.16.5 | V3C99_008085 | -
MAR07381 | H2O + keratan sulfate I, degradation product 6 → H+ + keratan sulfate I, degradation product 7 + sulfate | lysosome | 3.1.6.14 | V3C99_006464 | -
MAR07383 | 2 H2O + keratan sulfate I, degradation product 7 → keratan sulfate I, degradation product 8 + 2 N-acetylglucosamine | lysosome | 3.2.1.52 | V3C99_014236 or V3C99_014237 | -
MAR07384 | H2O + keratan sulfate I, degradation product 8 → galactose + keratan sulfate I, degradation product 9 | lysosome | 3.1.6.4, 3.2.1.18, 3.2.1.23, 3.4.16.5 | V3C99_008085 | -
MAR07385 | H2O + keratan sulfate I, degradation product 9 → H+ + keratan sulfate I, degradation product 10 + sulfate | lysosome | 3.1.6.14 | V3C99_006464 | -
MAR07386 | H2O + keratan sulfate I, degradation product 10 → keratan sulfate I, degradation product 11 + N-acetylglucosamine | lysosome | 3.2.1.52 | V3C99_014236 or V3C99_014237 | -
MAR07388 | H2O + keratan sulfate I, degradation product 11 → galactose + keratan sulfate I, degradation product 12 | lysosome | 3.1.6.4, 3.2.1.18, 3.2.1.23, 3.4.16.5 | V3C99_008085 | -
MAR07389 | H2O + keratan sulfate I, degradation product 12 → H+ + keratan sulfate I, degradation product 13 + sulfate | lysosome | 3.1.6.14 | V3C99_006464 | -
MAR07390 | H2O + keratan sulfate I, degradation product 13 → keratan sulfate I, degradation product 14 + N-acetylglucosamine | lysosome | 3.2.1.52 | V3C99_014236 or V3C99_014237 | -
MAR07392 | H2O + keratan sulfate I, degradation product 14 → galactose + keratan sulfate I, degradation product 15 | lysosome | 3.1.6.4, 3.2.1.18, 3.2.1.23, 3.4.16.5 | V3C99_008085 | -
MAR07393 | H2O + keratan sulfate I, degradation product 15 → H+ + keratan sulfate I, degradation product 16 + sulfate | lysosome | 3.1.6.14 | V3C99_006464 | -
MAR07394 | H2O + keratan sulfate I, degradation product 16 → keratan sulfate I, degradation product 17 + N-acetylglucosamine | lysosome | 3.2.1.52 | V3C99_014236 or V3C99_014237 | -
MAR07396 | H2O + keratan sulfate I, degradation product 17 → galactose + keratan sulfate I, degradation product 18 | lysosome | 3.1.6.4, 3.2.1.18, 3.2.1.23, 3.4.16.5 | V3C99_008085 | -
MAR07397 | H2O + keratan sulfate I, degradation product 18 → H+ + keratan sulfate I, degradation product 19 + sulfate | lysosome | 3.1.6.14 | V3C99_006464 | -
MAR07399 | H2O + keratan sulfate I, degradation product 19 → keratan sulfate I, degradation product 20 + N-acetylglucosamine | lysosome | 3.2.1.52 | V3C99_014236 or V3C99_014237 | -
MAR07400 | H2O + keratan sulfate I, degradation product 20 → galactose + keratan sulfate I, degradation product 21 | lysosome | 3.1.6.4, 3.2.1.18, 3.2.1.23, 3.4.16.5 | V3C99_008085 | -
MAR07401 | H2O + keratan sulfate I, degradation product 21 → H+ + keratan sulfate I, degradation product 22 + sulfate | lysosome | 3.1.6.14 | V3C99_006464 | -
MAR07402 | H2O + keratan sulfate I, degradation product 22 → keratan sulfate I, degradation product 23 + N-acetylglucosamine | lysosome | 3.2.1.52 | V3C99_014236 or V3C99_014237 | -
MAR07404 | H2O + keratan sulfate I, degradation product 23 → galactose + keratan sulfate I, degradation product 24 | lysosome | 3.1.6.4, 3.2.1.18, 3.2.1.23, 3.4.16.5 | V3C99_008085 | -
MAR07405 | H2O + keratan sulfate I, degradation product 24 → H+ + keratan sulfate I, degradation product 25 + sulfate | lysosome | 3.1.6.14 | V3C99_006464 | -
MAR07406 | H2O + keratan sulfate I, degradation product 25 → keratan sulfate I, degradation product 26 + N-acetylglucosamine | lysosome | 3.2.1.52 | V3C99_014236 or V3C99_014237 | -
MAR07408 | H2O + keratan sulfate I, degradation product 26 → galactose + keratan sulfate I, degradation product 27 | lysosome | 3.1.6.4, 3.2.1.18, 3.2.1.23, 3.4.16.5 | V3C99_008085 | -
MAR07409 | H2O + keratan sulfate I, degradation product 27 → H+ + keratan sulfate I, degradation product 28 + sulfate | lysosome | 3.1.6.14 | V3C99_006464 | -
MAR07410 | H2O + keratan sulfate I, degradation product 28 → keratan sulfate I, degradation product 29 + N-acetylglucosamine | lysosome | 3.2.1.52 | V3C99_014236 or V3C99_014237 | -
MAR07412 | H2O + keratan sulfate I, degradation product 29 → galactose + keratan sulfate I, degradation product 30 | lysosome | 3.1.6.4, 3.2.1.18, 3.2.1.23, 3.4.16.5 | V3C99_008085 | -
MAR07413 | H2O + keratan sulfate I, degradation product 30 → H+ + keratan sulfate I, degradation product 31 + sulfate | lysosome | 3.1.6.14 | V3C99_006464 | -
MAR07414 | H2O + keratan sulfate I, degradation product 31 → keratan sulfate I, degradation product 32 + N-acetylglucosamine | lysosome | 3.2.1.52 | V3C99_014236 or V3C99_014237 | -
MAR07416 | H2O + keratan sulfate I, degradation product 32 → galactose + keratan sulfate I, degradation product 33 | lysosome | 3.1.6.4, 3.2.1.18, 3.2.1.23, 3.4.16.5 | V3C99_008085 | -
MAR07417 | H2O + keratan sulfate I, degradation product 33 → H+ + keratan sulfate I, degradation product 34 + sulfate | lysosome | 3.1.6.14 | V3C99_006464 | -
MAR07419 | H2O + keratan sulfate I, degradation product 34 → keratan sulfate I, degradation product 35 + N-acetylglucosamine | lysosome | 3.2.1.52 | V3C99_014236 or V3C99_014237 | -
MAR07420 | H2O + keratan sulfate I, degradation product 35 → galactose + keratan sulfate I, degradation product 36 | lysosome | 3.1.6.4, 3.2.1.18, 3.2.1.23, 3.4.16.5 | V3C99_008085 | -
MAR07421 | H2O + keratan sulfate I, degradation product 36 → H+ + keratan sulfate I, degradation product 37 + sulfate | lysosome | 3.1.6.14 | V3C99_006464 | -
MAR07422 | H2O + keratan sulfate I, degradation product 37 → keratan sulfate I, degradation product 38 + N-acetylglucosamine | lysosome | 3.2.1.52 | V3C99_014236 or V3C99_014237 | -
MAR07424 | H2O + keratan sulfate I, degradation product 38 → galactose + keratan sulfate I, degradation product 39 | lysosome | 3.1.6.4, 3.2.1.18, 3.2.1.23, 3.4.16.5 | V3C99_008085 | -
MAR07425 | H2O + keratan sulfate I, degradation product 39 → keratan sulfate I, degradation product 40 + N-acetylglucosamine | lysosome | 3.2.1.52 | V3C99_014236 or V3C99_014237 | -
MAR07426 | H2O + keratan sulfate I, degradation product 40 → galactose + keratan sulfate I, degradation product 41 | lysosome | 3.1.6.4, 3.2.1.18, 3.2.1.23, 3.4.16.5 | V3C99_008085 | -
MAR07427 | H2O + keratan sulfate I, degradation product 41 → (alpha-D-mannosyl)2-beta-D-mannosyl-N-acetylglucosamine + N-acetylglucosamine | lysosome | 3.2.1.52 | V3C99_014236 or V3C99_014237 | -
MAR07423 | 2 H2O + keratan sulfate I, degradation product 36 → H+ + keratan sulfate I, degradation product 38 + N-acetylglucosamine + sulfate | lysosome | 3.2.1.52 | V3C99_014236 or V3C99_014237 | -
MAR07418 | 2 H2O + keratan sulfate I, degradation product 33 → H+ + keratan sulfate I, degradation product 35 + N-acetylglucosamine + sulfate | lysosome | 3.2.1.52 | V3C99_014236 or V3C99_014237 | -
MAR07415 | 2 H2O + keratan sulfate I, degradation product 30 → H+ + keratan sulfate I, degradation product 32 + N-acetylglucosamine + sulfate | lysosome | 3.2.1.52 | V3C99_014236 or V3C99_014237 | -
MAR07411 | 2 H2O + keratan sulfate I, degradation product 27 → H+ + keratan sulfate I, degradation product 29 + N-acetylglucosamine + sulfate | lysosome | 3.2.1.52 | V3C99_014236 or V3C99_014237 | -
MAR07407 | 2 H2O + keratan sulfate I, degradation product 24 → H+ + keratan sulfate I, degradation product 26 + N-acetylglucosamine + sulfate | lysosome | 3.2.1.52 | V3C99_014236 or V3C99_014237 | -
MAR07403 | 2 H2O + keratan sulfate I, degradation product 21 → H+ + keratan sulfate I, degradation product 23 + N-acetylglucosamine + sulfate | lysosome | 3.2.1.52 | V3C99_014236 or V3C99_014237 | -
MAR07398 | 2 H2O + keratan sulfate I, degradation product 18 → H+ + keratan sulfate I, degradation product 20 + N-acetylglucosamine + sulfate | lysosome | 3.2.1.52 | V3C99_014236 or V3C99_014237 | -
MAR07395 | 2 H2O + keratan sulfate I, degradation product 15 → H+ + keratan sulfate I, degradation product 17 + N-acetylglucosamine + sulfate | lysosome | 3.2.1.52 | V3C99_014236 or V3C99_014237 | -
MAR07391 | 2 H2O + keratan sulfate I, degradation product 12 → H+ + keratan sulfate I, degradation product 14 + N-acetylglucosamine + sulfate | lysosome | 3.2.1.52 | V3C99_014236 or V3C99_014237 | -
MAR07387 | 2 H2O + keratan sulfate I, degradation product 9 → H+ + keratan sulfate I, degradation product 11 + N-acetylglucosamine + sulfate | lysosome | 3.2.1.52 | V3C99_014236 or V3C99_014237 | -
MAR07382 | 3 H2O + keratan sulfate I, degradation product 6 → H+ + keratan sulfate I, degradation product 8 + 2 N-acetylglucosamine + sulfate | lysosome | 3.2.1.52 | V3C99_014236 or V3C99_014237 | -
MAR07455 | H2O + keratan sulfate II (core 2-linked) → keratan sulfate II (core 2-linked), degradation product 1 + N-acetylneuraminate | lysosome | 3.1.6.4, 3.2.1.18, 3.2.1.23, 3.4.16.5 | V3C99_008085 | -
MAR07456 | H2O + keratan sulfate II (core 2-linked), degradation product 1 → H+ + keratan sulfate II (core 2-linked), degradation product 2 + sulfate | lysosome | 3.1.6.4, 3.2.1.18, 3.2.1.23, 3.4.16.5 | V3C99_008085 | -
MAR07457 | 2 H2O + keratan sulfate II (core 2-linked), degradation product 2 → 2 galactose + keratan sulfate II (core 2-linked), degradation product 3 | lysosome | 3.1.6.4, 3.2.1.18, 3.2.1.23, 3.4.16.5 | V3C99_008085 | -
MAR07458 | H2O + keratan sulfate II (core 2-linked), degradation product 3 → H+ + keratan sulfate II (core 2-linked), degradation product 4 + sulfate | lysosome | 3.1.6.14 | V3C99_006464 | -
MAR07460 | H2O + keratan sulfate II (core 2-linked), degradation product 4 → keratan sulfate II (core 2-linked), degradation product 5 + N-acetylglucosamine | lysosome | 3.2.1.52 | V3C99_014236 or V3C99_014237 | -
MAR07461 | H2O + keratan sulfate II (core 2-linked), degradation product 5 → galactose + keratan sulfate II (core 2-linked), degradation product 6 | lysosome | 3.1.6.4, 3.2.1.18, 3.2.1.23, 3.4.16.5 | V3C99_008085 | -
MAR07462 | 2 H2O + keratan sulfate II (core 2-linked), degradation product 6 → H+ + keratan sulfate II (core 2-linked), degradation product 8 + N-acetylglucosamine + sulfate | lysosome | 3.2.1.52 | V3C99_014236 or V3C99_014237 | -
MAR07465 | H2O + keratan sulfate II (core 2-linked), degradation product 8 → galactose + keratan sulfate II (core 2-linked), degradation product 9 | lysosome | 3.1.6.4, 3.2.1.18, 3.2.1.23, 3.4.16.5 | V3C99_008085 | -
MAR07466 | H2O + keratan sulfate II (core 2-linked), degradation product 9 → F1alpha + N-acetylglucosamine | lysosome | 3.2.1.52 | V3C99_014236 or V3C99_014237 | -
MAR07467 | F1alpha + H2O → core 6 + galactose | lysosome | 3.1.6.4, 3.2.1.18, 3.2.1.23, 3.4.16.5 | V3C99_008085 | -
MAR07468 | core 6 + H2O → N-acetylglucosamine + Tn-antigen | lysosome | - | - | -
MAR07469 | H+ + Tn-antigen + UDP → [protein]-L-serine + UDP-N-acetyl-D-galactosamine | lysosome | 3.2.1.49 | V3C99_013833 or V3C99_019109 | -
N-Acetylgalactosaminidase, Alpha- | H+ + Tn-antigen + UDP → UDP-N-acetyl-D-galactosamine + Protein-Linked Serine Or Threonine Residue (O-Glycosylation Site) | lysosome | 3.2.1.49 | V3C99_013833 or V3C99_019109 | 2174888, 2551294
MAR07463 | H2O + keratan sulfate II (core 2-linked), degradation product 6 → H+ + keratan sulfate II (core 2-linked), degradation product 7 + sulfate | lysosome | 3.1.6.14 | V3C99_006464 | -
MAR07464 | H2O + keratan sulfate II (core 2-linked), degradation product 7 → keratan sulfate II (core 2-linked), degradation product 8 + N-acetylglucosamine | lysosome | 3.2.1.52 | V3C99_014236 or V3C99_014237 | -
MAR07459 | 2 H2O + keratan sulfate II (core 2-linked), degradation product 3 → H+ + keratan sulfate II (core 2-linked), degradation product 5 + N-acetylglucosamine + sulfate | lysosome | 3.2.1.52 | V3C99_014236 or V3C99_014237 | -
MAR07484 | H2O + keratan sulfate II (core 4-linked) → keratan sulfate II (core 4-linked), degradation product 1 + N-acetylneuraminate | lysosome | 3.1.6.4, 3.2.1.18, 3.2.1.23, 3.4.16.5 | V3C99_008085 | -
MAR07485 | H2O + keratan sulfate II (core 4-linked), degradation product 1 → H+ + keratan sulfate II (core 4-linked), degradation product 2 + sulfate | lysosome | 3.1.6.4, 3.2.1.18, 3.2.1.23, 3.4.16.5 | V3C99_008085 | -
MAR07486 | 2 H2O + keratan sulfate II (core 4-linked), degradation product 2 → 2 galactose + keratan sulfate II (core 4-linked), degradation product 3 | lysosome | 3.1.6.4, 3.2.1.18, 3.2.1.23, 3.4.16.5 | V3C99_008085 | -
MAR07487 | H2O + keratan sulfate II (core 4-linked), degradation product 3 → H+ + keratan sulfate II (core 4-linked), degradation product 4 + sulfate | lysosome | 3.1.6.14 | V3C99_006464 | -
MAR07489 | 2 H2O + keratan sulfate II (core 4-linked), degradation product 4 → keratan sulfate II (core 2-linked), degradation product 5 + 2 N-acetylglucosamine | lysosome | 3.2.1.52 | V3C99_014236 or V3C99_014237 | -
MAR07488 | 3 H2O + keratan sulfate II (core 4-linked), degradation product 3 → H+ + keratan sulfate II (core 2-linked), degradation product 5 + 2 N-acetylglucosamine + sulfate | lysosome | 3.2.1.52 | V3C99_014236 or V3C99_014237 | -

Genes: V3C99_017557, V3C99_005617, V3C99_002728, V3C99_008085, V3C99_006464, V3C99_014236, V3C99_014237, V3C99_013833, V3C99_019109

Subsystem: Keratan sulfate degradation